Pathway figure: Transcriptome Sequencing and Expression Analysis of Terpenoid Biosynthesis Genes in Litsea cubeba
Paper: Transcriptome Sequencing and Expression Analysis of Terpenoid Biosynthesis Genes in Litsea cubeba . Xiao-Jiao Han, et al. PLoS One. 2013;8(10):e76890. PMC3793921, Figure 6

Caption: Each enzyme name is followed in parentheses by the number of unigenes homologous to gene families encoding this enzyme. AACT: acetoacetyl-CoA thiolase; HMGS: 3-hydroxy-3-methylglutaryl-CoA synthase; HMGR: 3-hydroxy-3-methylglutaryl-CoA reductase; MVK: mevalonate kinase; PMVK: phosphomevalonate kinase; MVD: mevalonate diphosphate decarboxylase; DXS: 1-deoxy-dxylulose-5-phosphate synthase; DXR: 1-deoxy-D-xylulose-5-phosphate reductoisomerase; MCT: 4-diphosphocytidyl-2C-methyl-D- erythritol synthase; CMK: 4-diphosphocytidyl-2C-methyl-D-erythritol kinase; MECPS: 2C-methyl-D-erythritol 4-phosphate cytidylyltransferase; HDS: 1-hydroxy-2-methyl-2-(E)-butenyl-4-diphosphate synthase; HDR: 1-hydroxy-2-methyl-2-(E)-butenyl-4-diphosphate reductase; IPPI: isopentenyl-diphosphate isomerase; FPPS: farnesyl diphosphate synthase; GPPS: geranyl diphosphate synthase; Sesqui-TPS: Sesquiterpene synthase; Mono-TPS: Monoterpene synthase; CAS: (+)-3-carene synthase; CUS: beta-cubebene synthase; OS: Trans-ocimene synthase; GES: Geraniol synthase; KS: Ent-kaurene synthase; LS: limonene synthase; THS: Alpha-thujene synthase; TERS: Alpha-terpineol synthase; LIS: Linalool synthase; PINS: pinene synthase; EAS: 5-epi-aristolochene synthase; CAD: delta-cadinene synthase; GAS: Germacrene A synthase; NES/LIS: nerolidol/linalool synthase.
